Reaction: Protoporphyrin + Fe = Heme
Not balanced or not checked.
Compounds:
- Protoporphyrin (MNXM1364477; seedM:cpd01476), C34H32N4O4, charge -2, SMILES C=CC1=C2/C=C3NC(=C\C4=N/C(=C\C5=N/C(=C\C(=C1C)N2)C(C)=C5CCC(=O)[O-])C(CCC(=O)[O-])=C4C)\C(C=C)=C\3C
- Fe (MNXM726710; chebi:18248), Fe, charge 0, SMILES [Fe]
- Heme (MNXM78362; seedM:cpd00028), C34H30FeN4O4, charge -2, SMILES C=CC1=C(C)C2=N/C1=C\C1=C(C)C(CCC(=O)[O-])=C3/C=C4\N=C(/C=C5/C(C)=C(C=C)/C(=C/2)N5[Fe]N13)C(C)=C4CCC(=O)[O-]

The same reaction in each source database:
- ModelSEED: Fe + Protoporphyrin = Heme + 2 H+

Names: ferrochelatase; FCLT

Source identifiers: ModelSEED rxn12218
MetaNetX MNXR136816
